Equation: cis-aconitate + H(+) = itaconate + CO2
Left side:
- cis-aconitate [cis-aconitate(3−)]: CHEBI:16383; formula C6H3O6, charge -3; SMILES O=C([O-])/C=C(/CC(=O)[O-])C(=O)[O-]
- H(+) [hydron]: CHEBI:15378; formula H, charge 1; SMILES [H+]
Right side:
- itaconate [itaconate(2−)]: CHEBI:17240; formula C5H4O4, charge -2; SMILES C=C(CC(=O)[O-])C(=O)[O-]
- CO2 [carbon dioxide]: CHEBI:16526; formula CO2, charge 0; SMILES O=C=O
Reaction SMILES (left to right): O=C([O-])/C=C(/CC(=O)[O-])C(=O)[O-].[H+]>>C=C(CC(=O)[O-])C(=O)[O-].O=C=O
Status: approved, chemically balanced.

Enzymes curated in Swiss-Prot (4 proteins, 4 organisms):
- Aspergillus terreus: cad1 (B3IUN8; experimental; PMID:18584171)
- Aspergillus terreus (strain NIH 2624 / FGSC A1156): cad1 (Q0C8L3; physiological direction left-to-right; experimental; PMID:18584171, PMID:31548418)
- Homo sapiens (Human): ACOD1 (A6NK06; physiological direction left-to-right; experimental; PMID:23610393, PMID:31548418, PMID:35662396)
- Mus musculus (Mouse): Acod1 (P54987; physiological direction left-to-right; experimental; PMID:23610393, PMID:31548418)

Literature: PMID:18584171, PMID:13438855, PMID:23610393

Enzyme classification: EC 4.1.1.6, cis-aconitate decarboxylase
Gene Ontology function: GO:0047613 aconitate decarboxylase activity
Cross-references: MetaCyc ACONITATE-DECARBOXYLASE-RXN; KEGG R02243
Rhea entry RHEA:15253.
